Gene cluster studied by experiment.
Organism: Lactobacillus crispatus DSM29598
Genome: JAATOH010000049.1, 5342-40541
Loci: HCN73_09280-HCN73_09400
Evidence: high performance anion exchange chromatography
PMID: 33119797

Genes in order:

HCN73_09275, 1-8 (-): hypothetical protein
HCN73_09280, 1-1320 (-): nucleotidyltransferase
HCN73_09295, 4387-6855 (-): CAZyme, GH43_4
HCN73_09300, 7142-8740 (+): FGGY-family carbohydrate kinase
HCN73_09305, 8759-9487 (+): L-ribulose-5-phosphate 4-epimerase
HCN73_09310, 9628-10722 (+): transcription factor, GntR,DBD-SUPERFAMILY + 0043758
HCN73_09315, 10861-11820 (-): beta-galactosidase small subunit
HCN73_09320, 11804-13675 (-): CAZyme, GH2
HCN73_09325 (araA), 13847-15274 (+): L-arabinose isomerase
HCN73_09330, 15456-17120 (-): CAZyme, GH43_4
HCN73_09335, 17297-19243 (+): CAZyme, GH127
HCN73_09340, 19246-20694 (+): CAZyme, GH51_1
HCN73_09345, 20787-21416 (-): hypothetical protein
HCN73_09350, 21661-23019 (+): transporter, TC 3.A.1.1.34
HCN73_09355, 23093-24010 (+): transporter, TC 3.A.1.1.34
HCN73_09360, 24027-24875 (+): transporter, TC 3.A.1.1.34
HCN73_09365, 24883-25554 (+): hypothetical protein
HCN73_09370, 25634-26578 (+): CAZyme, GH43_26
HCN73_09375, 26598-28091 (+): CAZyme, GH51_1
HCN73_09380, 28102-29124 (+): galactose mutarotase
HCN73_09385, 29190-30458 (+): CAZyme, GH27
HCN73_09390, 30517-31626 (-): transporter, TC 3.A.1.1.20
HCN73_09395, 31751-32599 (-): transcription factor, HTH_8,DBD-SUPERFAMILY + 0037176
HCN73_09400, 32801-35200 (+): phosphoketolase family protein

Name of this entry: arabinan degradation locus of Lactobacillus crispatus DSM29598 (PUL0626).